HCMV protein UL40
KEGG ortholog K21044
Symbol: UL40

Functional classification
* KEGG Orthology (KO) > Brite Hierarchies > Viral protein families > Viral proteins
* Viral proteins > dsDNA viruses > Human cytomegalovirus (Human herpesvirus 5)

References
* Tomasec P et al. Surface expression of HLA-E, an inhibitor of natural killer cells, enhanced by human cytomegalovirus gpUL40. Science 287:1031 (2000) PMID:10669413
